Text mining of the figure suggests these Homo sapiens genes: BAX, BCL2, SIRT3, CD38, MFN1, MFN2

Caption: Mechanisms of cardiomyocyte specific CD38 deletion protecting heart from acute myocardial infarction. Hypoxia including acute myocardial infarction (AMI) or myocardial ischemia induces the apoptosis of cardiomyocytes by promoting the expression of mitochondrial Bax protein and inhibiting mitochondrial fusion, whereas cardiomyocyte specific CD38 deletion protects against AMI through elevating intracellular NAD+ levels which further activate the SIRT3 signaling pathway to produce their anti-apoptosis via increasing the Bcl2/Bax ratio and promoting mitochondrial fusion. Image was created by using the software from BioRender.com with the permission (agreement number: TC287E41WF; citation to use: https://BioRender.com/a9q2cc1)
Paper: Cardiomyocyte specific CD38 deletion protects heart from acute myocardial infarction by activating Sirt3 signaling pathway. Ke Wen, et al. Sci Rep. 2025;15(NA). PMC12085564, F7
Pathway figure: Cardiomyocyte specific CD38 deletion protecting heart from acute myocardial infarction
